# n Phosphatidylglycerol + GroP-Glc2DAG <=> n 1,2-Diacyl-sn-glycerol + Polyglycerolphosphate lipoteichoic acid
KEGG reaction R12901

Equation
n Phosphatidylglycerol + GroP-Glc2DAG <=> n 1,2-Diacyl-sn-glycerol + Polyglycerolphosphate lipoteichoic acid

Compounds
Phosphatidylglycerol (C00344, C8H13O10PR2)
1,2-Diacyl-sn-glycerol (C00641, C5H6O5R2)

Pathways
Teichoic acid biosynthesis (map00552)

Orthologs
lipoteichoic acid synthase (ltaS, K19005)
